Left side:
- 2-oxoethane-1-sulfonamide: CHEBI:231960; formula C2H5NO3S, charge 0; SMILES NS(=O)(=O)CC=O
- NAD(+) [NAD(1−)]: CHEBI:57540; formula C21H26N7O14P2, charge -1; SMILES NC(=O)c1ccc[n+]([C@@H]2O[C@H](COP(=O)([O-])OP(=O)([O-])OC[C@H]3O[C@@H](n4cnc5c(N)ncnc54)[C@H](O)[C@@H]3O)[C@@H](O)[C@H]2O)c1
- H2O [water]: CHEBI:15377; formula H2O, charge 0; SMILES O
Right side:
- 2-sulfamoylacetate: CHEBI:232310; formula C2H4NO4S, charge -1; SMILES NS(=O)(=O)CC(=O)[O-]
- NADH [NADH(2−)]: CHEBI:57945; formula C21H27N7O14P2, charge -2; SMILES NC(=O)C1=CN([C@@H]2O[C@H](COP(=O)([O-])OP(=O)([O-])OC[C@H]3O[C@@H](n4cnc5c(N)ncnc54)[C@H](O)[C@@H]3O)[C@@H](O)[C@H]2O)C=CC1
- 2 x H(+) [hydron]: CHEBI:15378; formula H, charge 1; SMILES [H+]
Reaction SMILES (left to right): [H]C(=O)CS(N)(=O)=O.NC(=O)C1=CC=C[N+]([C@@H]2O[C@H](COP(=O)([O-])OP(=O)([O-])OC[C@H]3O[C@@H](N4C=NC5=C4N=CN=C5N)[C@H](O)[C@@H]3O)[C@@H](O)[C@H]2O)=C1.[H]O[H]>>NS(=O)(=O)CC(=O)[O-].NC(=O)C1=CN([C@@H]2O[C@H](COP(=O)([O-])OP(=O)([O-])OC[C@H]3O[C@@H](N4C=NC5=C4N=CN=C5N)[C@H](O)[C@@H]3O)[C@@H](O)[C@H]2O)C=CC1.[H+].[H+]
Status: approved, chemically balanced.

Enzymes curated in Swiss-Prot (1 proteins, 1 organisms):
- Streptomyces sp: sbzJ, 2-oxoethane-1-sulfonamide dehydrogenase (P0DY46; physiological direction left-to-right; experimental; PMID:30643149)

Literature: PMID:30643149

These participants make up RHEA:85867: 2-oxoethane-1-sulfonamide + NAD(+) + H2O = 2-sulfamoylacetate + NADH + 2 H(+)
Cross-references: MetaCyc RXN-24593
